Organism: Mus musculus (Mouse)

Member: Galactose mutarotase, gene Galm, UniProt Q8K157, EC 5.1.3.3
  beta-D-galactose => alpha-D-galactose [RHEA:28675]
  alpha-D-glucose = beta-D-glucose [RHEA:10264]
  Location: Cytoplasm
  Evidence for the pathway: by similarity
Member: Hexokinase-4, gene Gck, UniProt P52792, EC 2.7.1.1
  a D-hexose + ATP => a D-hexose 6-phosphate + ADP + H(+) [RHEA:22740] PMID:8530440
  D-fructose + ATP => D-fructose 6-phosphate + ADP + H(+) [RHEA:16125]
  D-glucose + ATP => D-glucose 6-phosphate + ADP + H(+) [RHEA:17825]
  D-mannose + ATP => D-mannose 6-phosphate + ADP + H(+) [RHEA:11028]
  Regulation: Subject to allosteric regulation. Low glucose and high fructose-6-phosphate triggers association with the inhibitor GCKR followed by sequestration in the nucleus.
  Location: Cytoplasm. Nucleus. Mitochondrion
  Function: Catalyzes the phosphorylation of hexose, such as D-glucose, D-fructose and D-mannose, to hexose 6-phosphate (D-glucose 6-phosphate, D-fructose 6-phosphate and D-mannose 6-phosphate, respectively) (PubMed:8530440). Compared to other hexokinases, has a weak affinity for D-glucose, and is effective only when glucose is abundant (By similarity). Mainly expressed in pancreatic beta cells and the liver and constitutes a rate-limiting step in glucose metabolism in these tissues (PubMed:8530440, PubMed:9867845). Since insulin secretion parallels glucose metabolism and the low glucose affinity of GCK ensures that it can change its enzymatic activity within the physiological range of glucose concentrations, GCK acts as a glucose sensor in the pancreatic beta cell (PubMed:8530440, PubMed:9867845). In pancreas, plays an important role in modulating insulin secretion (PubMed:8530440). In liver, helps to facilitate the uptake and conversion of glucose by acting as an insulin-sensitive determinant of hepatic glucose usage (PubMed:9867845). Required to provide D-glucose 6-phosphate for the synthesis of glycogen (PubMed:9867845). Mediates the initial step of glycolysis by catalyzing phosphorylation of D-glucose to D-glucose 6-phosphate (By similarity).
  Evidence for the pathway: curator inference (PMID:8530440)
Member: Hexokinase-1, gene Hk1, UniProt P17710, EC 2.7.1.1
  a D-hexose + ATP => a D-hexose 6-phosphate + ADP + H(+) [RHEA:22740]
  D-fructose + ATP => D-fructose 6-phosphate + ADP + H(+) [RHEA:16125]
  D-glucose + ATP => D-glucose 6-phosphate + ADP + H(+) [RHEA:17825]
  D-mannose + ATP => D-mannose 6-phosphate + ADP + H(+) [RHEA:11028]
  D-glucosamine + ATP => D-glucosamine 6-phosphate + ADP + H(+) [RHEA:10948]
  Regulation: Hexokinase is an allosteric enzyme inhibited by its product D-glucose 6-phosphate. Hexokinase activity is inhibited by N-acetyl-D-glucosamine.
  Location: Mitochondrion outer membrane; Peripheral membrane protein. Cytoplasm, cytosol. [Isoform HK1]: Mitochondrion outer membrane; Peripheral membrane protein. [Isoform HK1-SC]: Membrane
  Function: Catalyzes the phosphorylation of various hexoses, such as D-glucose, D-glucosamine, D-fructose, D-mannose and 2-deoxy-D-glucose, to hexose 6-phosphate (D-glucose 6-phosphate, D-glucosamine 6-phosphate, D-fructose 6-phosphate, D-mannose 6-phosphate and 2-deoxy-D-glucose 6-phosphate, respectively). Does not phosphorylate N-acetyl-D-glucosamine (By similarity). Mediates the initial step of glycolysis by catalyzing phosphorylation of D-glucose to D-glucose 6-phosphate (By similarity). Involved in innate immunity and inflammation by acting as a pattern recognition receptor for bacterial peptidoglycan. When released in the cytosol, N-acetyl-D-glucosamine component of bacterial peptidoglycan inhibits the hexokinase activity of HK1 and causes its dissociation from mitochondrial outer membrane, thereby activating the NLRP3 inflammasome (PubMed:27374331).
  Evidence for the pathway: by similarity
Member: Hexokinase-2, gene Hk2, UniProt O08528, EC 2.7.1.1
  a D-hexose + ATP => a D-hexose 6-phosphate + ADP + H(+) [RHEA:22740]
  D-fructose + ATP => D-fructose 6-phosphate + ADP + H(+) [RHEA:16125]
  D-glucose + ATP => D-glucose 6-phosphate + ADP + H(+) [RHEA:17825]
  Regulation: Hexokinase activity is specifically inhibited by 2,6-disubstituted glucosamines.
  Location: Mitochondrion outer membrane; Peripheral membrane protein. Cytoplasm, cytosol
  Function: Catalyzes the phosphorylation of hexose, such as D-glucose and D-fructose, to hexose 6-phosphate (D-glucose 6-phosphate and D-fructose 6-phosphate, respectively) (By similarity). Mediates the initial step of glycolysis by catalyzing phosphorylation of D-glucose to D-glucose 6-phosphate (By similarity). Plays a key role in maintaining the integrity of the outer mitochondrial membrane by preventing the release of apoptogenic molecules from the intermembrane space and subsequent apoptosis (PubMed:18350175).
  Evidence for the pathway: by similarity
Member: Hexokinase-3, gene Hk3, UniProt Q3TRM8, EC 2.7.1.1
  a D-hexose + ATP => a D-hexose 6-phosphate + ADP + H(+) [RHEA:22740]
  D-fructose + ATP => D-fructose 6-phosphate + ADP + H(+) [RHEA:16125]
  D-glucose + ATP => D-glucose 6-phosphate + ADP + H(+) [RHEA:17825]
  Regulation: Hexokinase is an allosteric enzyme inhibited by its product D-glucose 6-phosphate.
  Function: Catalyzes the phosphorylation of hexose, such as D-glucose and D-fructose, to hexose 6-phosphate (D-glucose 6-phosphate and D-fructose 6-phosphate, respectively). Mediates the initial step of glycolysis by catalyzing phosphorylation of D-glucose to D-glucose 6-phosphate.
  Evidence for the pathway: by similarity
Member: Hexokinase HKDC1, gene Hkdc1, UniProt Q91W97, EC 2.7.1.1
  a D-hexose + ATP => a D-hexose 6-phosphate + ADP + H(+) [RHEA:22740]
  D-glucose + ATP => D-glucose 6-phosphate + ADP + H(+) [RHEA:17825]
  Location: Cytoplasm. Mitochondrion membrane; Peripheral membrane protein. Photoreceptor inner segment
  Function: Catalyzes the phosphorylation of hexose to hexose 6-phosphate, although at very low level compared to other hexokinases (By similarity). Has low glucose phosphorylating activity compared to other hexokinases (By similarity). Involved in glucose homeostasis and hepatic lipid accumulation (PubMed:30543855). Required to maintain whole-body glucose homeostasis during pregnancy; however additional evidence is required to confirm this role (PubMed:25648650, PubMed:27459389).
  Evidence for the pathway: by similarity

Pathway: hexose metabolism (carbohydrate metabolism) in Mus musculus (Mouse).
